Asymmetric Distribution of Plasmalogens and Their Roles—A Mini Review
Asymmetric Distribution of Plasmalogens and Their Roles—A Mini Review. Masanori Honsho, et al. Membranes (Basel). 2023 Sep;13(9):764. PMC10534842, F2

The final step of the plasmalogen synthetic pathway. In the last step of plasmalogen synthesis, plasmanylethanolamine desaturase 1 (PEDS1) catalyzes the formation of vinyl-ether bond (dashed square) of plasmenylethanolamine (PlsEtn) from plasmanylethanolamine (PlaEtn) using NADPH and oxygen as cofactors.
